tRNA uridine (cpd11767) in ModelSEED biochemistry

formula C19H25N2O21P3R2, charge -4, mass 713.0

Synonyms: Uracil in tRNA

KEGG C00868

Formed in:
- tRNA uridine [outside] <=> tRNA uridine [inside] (rxn39011)
- H+ [outside] + tRNA uridine [outside] <=> H+ [inside] + tRNA uridine [inside] (rxn39020)
- H2O + H+ + tRNA cytosine <=> NH3 + tRNA uridine (rxn40091, EC 3.5.4.35)
Consumed in:
- S-Adenosyl-L-methionine + tRNA uridine <=> H+ + 5-Methylthioadenosine + tRNA 3-(3-amino-3-carboxypropyl)-uridine (rxn06297, EC 2.5.1.25)
- tRNA uridine <=> tRNA pseudouridine (rxn06298, EC 5.4.99.12)
- S-Adenosyl-L-methionine + tRNA uridine <=> S-Adenosyl-homocysteine + tRNA containing thymine (rxn11547, EC 2.1.1.35)
- ATP + H+ + tRNA uridine + C15812 <=> PPi + AMP + C15811 + tRNA containing s2U (rxn14132, EC 2.8.1.4)